Regulon: HTCS_Ara-1 regulon
Species: Bacteroides cellulosilyticus DSM 14838
Database: RegPrecise 3
Biological process: Arabinan utilization
Effector: Arabinan
Regulator family: [Other]
Regulator locus tag: BACCELL_05305
Regulog: HTCS_Ara-1 - Bacteroidaceae
Regulator type: Transcription factor
Regulation mode: activator
Size: 3 genes in 1 operons
Method: comparative genomics reconstruction; positions are relative to the first gene's start codon

Regulated operons:
- abn2-abf2-GH43. Site: TGTCCACCTCAAATGTTCATTTGTCCACCT at -268 (score 7.8). Genes: abn2 (BACCELL_05304): Arabinan endo-1,5-alpha-L-arabinosidase; abf2 (BACCELL_05303): Alpha-N-arabinofuranosidase (EC 3.2.1.55); GH43 (BACCELL_05302): Hypothetical glycoside hydrolase, family 43, similar to arabinosidase.
